Drug: Atenolol - chlorthalidone mixt
KEGG drug D10592
Also called: Tenoretic (TN)

Properties:
- Component: Atenolol, Chlortalidone

Efficacy:
- Antihypertensive

Diseases:
- Hypertension

Classification:
- Anatomical Therapeutic Chemical (ATC) classification > C CARDIOVASCULAR SYSTEM > C07 BETA BLOCKING AGENTS > C07C BETA BLOCKING AGENTS AND OTHER DIURETICS > C07CB Beta blocking agents, selective, and other diuretics > C07CB03 Atenolol and other diuretics

Comment:
- Treatment of hypertension
- ATC code: C07CB03
- Product: D10592<US>

Cross-references:
- PubChem: 254741554
